Copper
Canis lupus familiaris, Comparative Toxicogenomics Database, MeSH D003300

Copper results in increased expression of protein:
- APP (PMID 16886094)

Interactions in context:
- COMMD1 gene mutant form results in decreased export of Copper (PMID 20433422)
- COMMD1 gene mutant form results in increased abundance of Copper (PMID 22879914)
